FGL2: pathway-derived functional interactions
Reactome functional interaction network. Organism: Homo sapiens.

- FGL2 is acted on by [expression control] ETS1, POU2F1, SP1.